Pathway figure: Models for the effects of fluoxetine on C
Paper: Mutations in the Caenorhabditis elegans Serotonin Reuptake Transporter MOD-5 Reveal Serotonin-Dependent and -Independent Activities of Fluoxetine. Rajesh Ranganathan, et al. J Neurosci. 2001 Aug 15;21(16):5871-5884. PMC6763176, F8
Possible Caenorhabditis elegans genes, matched automatically to the figure's text: mod-1, mod-5, goa-1

Caption: Models for the effects of fluoxetine on C. elegans behaviors. A, MOD-5 CeSERT acts upstream of the MOD-1 5-HT-gated chloride channel and the GOA-1 G-protein.B, The potentiating effect of low concentrations of fluoxetine on the enhanced slowing response is 5-HT- and MOD-5 CeSERT-dependent. The stimulus of food in a food-deprived animal results in the release of 5-HT. This 5-HT acts through the MOD-1 5-HT-gated chloride channel and through a GOA-1-dependent 5-HT signaling pathway, which likely acts in parallel to the MOD-1 pathway. Together, these two pathways result in the slowing of the locomotory rate. Mutation in mod-5 or application of fluoxetine leads to inefficient clearing of 5-HT and thus a hyperenhanced slowing response. 5-HT receptor, A metabotropic 5-HT receptor that GOA-1 might couple to. Triangles, 5-HT;circles, chloride ions. C, The effects of high concentrations of fluoxetine on egg laying, nose contraction, and paralysis are MOD-5 CeSERT-independent. High concentrations of fluoxetine act on non-SERT targets and on a non-5-HT pathway to paralyze C. elegans and to lead to the contraction of nose muscles. By contrast, stimulation of egg laying by fluoxetine is MOD-5 CeSERT-independent but still partially dependent on 5-HT (for details, see Discussion).
